Abscisic acid homeostasis

Organism: Oryza sativa
Source: Plant Reactome R-OSA-9608520; GO: abscisic acid homeostasis (GO:1902265)

ABA (Abscisic acid) homeostasis plays important role in controlling ABA levels in plant cells. This process involves glucosylation of ABA, which produces ABA-GE (Abscisic acid glucosyl ester). ABA-GE is inactive and storage form of ABA metabolism. Glucosylation of ABA is a reversible reaction catalyzed by glucosidases and hydrolyases (Zhen et al., 2015).
PMID: 25713337, 24676855, 16662451, 16664479, 12114582

Parent pathway: Hormone signaling, transport, and metabolism
Contains the pathways:
- Abscisic acid biosynthesis (followed by: Conversion of ABA into abscisic acid β-D-glucopyranosyl ester)

Steps, following the curated links (steps without a link are placed after those that make their inputs):

Reaction 1: Conversion of ABA into abscisic acid β-D-glucopyranosyl ester
Inputs: ABA + UDP-Glc
Outputs: beta-D-glucopyranosyl abscisate + UDP
Compartment: cytosol
Catalysed by: Abscisate β-glucosyltransferase (OsJ_13632), abscisic acid glucosyltransferase activity
Where:
  ABA = (+)-abscisate
  UDP-Glc = UDP-alpha-D-glucose
  beta-D-glucopyranosyl abscisate = (+)-abscisic acid beta-D-glucopyranosyl ester

Reaction 2: Conversion of abscisic acid β-D-glucopyranosyl ester to ABA
Inputs: H2O + beta-D-glucopyranosyl abscisate
Outputs: beta-D-glucose + ABA
Compartment: cytosol
Where:
  beta-D-glucose = D-glucopyranose

Members (sub-pathways included) (9): LOC_Os07g05940, LOC_Os12g44310, NCED3, NCED5, Os03g0790700, Os03g0790900, Os03g0810800, Os07g0281700, OsJ_13632